Organism: Escherichia coli K-12 MG1655
EC: 3.5.1.-
Specific function: Component of the p-aminobenzoyl-glutamate hydrolase multicomponent enzyme system which catalyzes the cleavage of p-aminobenzoyl-glutamate (PABA-GLU) to form p-aminobenzoate (PABA) and glutamate. AbgAB does not degrade dipeptides and the physiological role of abgABT should be clarified. Component of the p-aminobenzoyl-glutamate hydrolase multicomponent enzyme system which catalyzes the cleavage of p-aminobenzoyl-glutamate (PABA-GLU) to form p-aminobenzoate (PABA) and glutamate. AbgAB does not degrade dipeptides and the physiological role of abgABT should be clarified.

## Metabolites
p-Aminobenzoyl glutamate

## References
PMID 9278503, PMID 17307853, PMID 20190044, PMID 16738553, PMID 9829935

Protein: p-aminobenzoyl-glutamate hydrolase subunit B (abgB, b1337, UniProt P76052); also called PABA-GLU hydrolase